MNXR122898: reaction in the MetaNetX namespace

Reaction: 25-O-deacetyl-27-O-demethylrifamycin S (MNXM164174) + a reduced two electron carrier (MNXM36) = 25-O-deacetyl-27-O-demethylrifamycin SV (MNXM730940) + Acceptor (MNXM8975)
Not balanced or not checked.
Compounds:
- 25-O-deacetyl-27-O-demethylrifamycin S (MNXM164174; metacycM:CPD-10239), C34H41NO11, charge 0, SMILES CC1=C(O)C2=C3C(=O)C=C(NC(=O)/C(C)=C\C=C\[C@H](C)[C@H](O)[C@@H](C)[C@@H](O)[C@@H](C)[C@H](O)[C@H](C)[C@@H](O)/C=C/O[C@@]4(C)OC1=C3C4=O)C2=O
- a reduced two electron carrier (MNXM36; metacycM:Donor-H2), H4*, charge 0, SMILES [H][*]([H])([H])[H]
- 25-O-deacetyl-27-O-demethylrifamycin SV (MNXM730940; metacycM:CPD-10238), C34H43NO11, charge 0, SMILES CC1=C(O)C2=C3C(O)=CC(=C2O)NC(=O)/C(C)=C\C=C\[C@H](C)[C@H](O)[C@@H](C)[C@@H](O)[C@@H](C)[C@H](O)[C@H](C)[C@@H](O)/C=C/O[C@@]2(C)OC1=C3C2=O
- Acceptor (MNXM8975; keggC:C00028)

The same reaction in each source database:
- MetaCyc RXN-9609: 25-O-deacetyl-27-O-demethylrifamycin S + a reduced two electron carrier => 25-O-deacetyl-27-O-demethylrifamycin SV + an oxidized electron carrier
- ModelSEED rxn47690: Demethyl-desacetyl-rifamycin S + Donor-H2 = H+ + Demethyl-desacetyl-rifamycin SV + Acceptor
